MNXR181076: alcohol dehydrogenase [NAD(P)+]

Reaction: H(+) + 2-methylpropanal + NADPH = butan-1-ol + NADP(+)
Mass and charge balanced.
EC numbers: 1.1.1.71 (alcohol dehydrogenase [NAD(P)(+)])

The same reaction in each source database:
- ModelSEED rxn35740 (alcohol dehydrogenase [NAD(P)+]; ALCOHOL-DEHYDROGENASE-NADP+-RXN.c.metaexp.BUTANOL_CPD-7000_NADP_NADPH; alcohol dehydrogenase [NAD(P)]; alcohol:NAD(P)+ oxidoreductase; aldehyde reductase (NADPH/NADH); retinal reductase): NADP + n-Butanol = NADPH + H+ + isobutanal
